MNXR195065: reaction in the MetaNetX namespace

Reaction: hexanoyl-CoA (MNXM1103616) + Z-Lys-OMe (MNXM1137373) = N6-Hexanoyl Z-Lys-OMe (MNXM1137376) + CoA (MNXM727276)
Not balanced or not checked.
Compounds:
- hexanoyl-CoA (MNXM1103616; chebi:62620), C27H42N7O17P3S, charge -4, SMILES CCCCCC(=O)SCCNC(=O)CCNC(=O)[C@H](O)C(C)(C)COP(=O)([O-])OP(=O)([O-])OC[C@H]1O[C@@H](N2C=NC3=C2N=CN=C3N)[C@H](O)[C@@H]1OP(=O)([O-])[O-]
- Z-Lys-OMe (MNXM1137373; sabiorkM:31821)
- N6-Hexanoyl Z-Lys-OMe (MNXM1137376; sabiorkM:31824)
- CoA (MNXM727276; chebi:57287), C21H32N7O16P3S, charge -4, SMILES CC(C)(COP(=O)([O-])OP(=O)([O-])OC[C@H]1O[C@@H](N2C=NC3=C2N=CN=C3N)[C@H](O)[C@@H]1OP(=O)([O-])[O-])[C@@H](O)C(=O)NCCC(=O)NCCS
EC numbers: 2.3.1

The same reaction in each source database:
- SABIO-RK 15665: Hexanoyl-CoA + Z-Lys-OMe = Coenzyme A + N6-Hexanoyl Z-Lys-OMe
